MNXR106627: L-methionine:glyoxylate aminotransferase

Reaction: 4-methylsulfanyl-2-oxobutanoate + glycine = glyoxylate + L-methionine
Mass and charge balanced.
EC numbers: 2.6.1.39 (2-aminoadipate transaminase); 2.6.1.73 (methionine--glyoxylate transaminase)

The same reaction in each source database:
- KEGG R00652 (L-methionine:glyoxylate aminotransferase): L-Methionine + Glyoxylate <=> 4-Methylthio-2-oxobutanoic acid + Glycine
- MetaCyc METHIONINE--GLYOXYLATE-TRANSAMINASE-RXN: glyoxylate + L-methionine <=> glycine + 4-(methylsulfanyl)-2-oxobutanoate
- Rhea 22884: glyoxylate + L-methionine = 4-methylsulfanyl-2-oxobutanoate + glycine
- SABIO-RK 1037: L-Methionine + Glyoxylate = Glycine + 4-Methylthio-2-oxobutanoate
- ModelSEED rxn00454 (L-Methionine:glyoxylate aminotransferase; L-methionine:glyoxylate aminotransferase; MGAT; R00652; methionine-glyoxylate aminotransferase; methionine-glyoxylate transaminase): Glyoxalate + L-Methionine = Glycine + 4-methylthio 2-oxobutyrate
